EC 2.7.7.13: mannose-1-phosphate guanylyltransferase (BRENDA) (part 3 of 4)
Reaction: GTP + alpha-D-mannose 1-phosphate = diphosphate + GDP-mannose

Function (continued):
- metabolism (the enzyme is involved in L-ascorbic acid biosynthesis in plants); Malpighia glabra [Badejo 2007b]
- physiological function (VTC1-3 RNAi lines alter ascorbic acid synthesis levels in rice roots, but not in the leaves or under the light/dark treatment. The overexpression of isooform VTC1-1 or OsVTC1-3 restores the ascorbic acid synthesis of a vtc1-1 mutant in Arabidopsis thaliana); Oryza sativa Japonica Group [Qin 2016a]
- physiological function (enzyme OsVTC1-1 may be involved in the ascorbic acid synthesis, which takes place in leaves. Overexpression of OsVTC1-1 restores the ascorbic acid synthesis of the vtc1-1 mutant in Arabidopsis); Oryza sativa Japonica Group [Qin 2016a]
- physiological function (enzyme OsVTC1-3 may be responsible for ascorbic acid synthesis in roots. Overexpression of OsVTC1-3 restores the ascorbic acid synthesis of the vtc1-1 mutant in Arabidopsis); Oryza sativa Japonica Group [Qin 2016a]
- physiological function (essential in bloodstream-form); Trypanosoma brucei [Denton 2010]
- physiological function (in VTC1-1 RNAi plants, the ascorbic acid content of rice leaves decreases, and the ascorbic acid production induced by light is limited. The overexpression of isoform VTC1-1 or OsVTC1-3 restores the ascorbic acid synthesis of a vtc1-1 mutant in Arabidopsis thaliana); Oryza sativa Japonica Group [Qin 2016a]
- physiological function (knockdown of GMPPB in zebrafish causes structural muscle defects with decreased motility, eye abnormalities, and reduced glycosylation of alpha-dystroglycan); Danio rerio [Carss 2013a]
- physiological function (over-expression of GMP3 increases total ascorbate contents and enhances the tolerance to oxidative stress in tomato. Knock-down of GMP3 significantly decreases ascorbate contents below the threshold level and alters the phenotype of tomato plants with lesions and further senescence. In the mutant, reactive oxygen species accumulate in the leaves and then trigger expressions of defence-related genes. The photosynthesis rate of leaves falls dramatically); Solanum lycopersicum [Zhang 2013b]
- physiological function (over-expression of isoform Gmp3 increases total L-ascorbic acid contents and enhances the tolerance to oxidative stress in tomato. Knock-down of Gmp3 significantly decreases L-ascorbic acid contents below the threshold level and alters the phenotype of tomato plants with lesions and further senescence. This symptom could result from failing to instantly deplete the reactive oxygen species as decline of free radical scavenging activity. More reactive oxygen species accumulate in the leaves and then trigger expressions of defence-related genes. Symptoms occur on the leaves similar to hypersensitive responses against pathogens); Solanum tuberosum [Zhang 2013a]
- physiological function (the GDP-mannose pyrophosphorylase is involved in glycosylation and essential for amastigote survival); Leishmania infantum [Pomel 2012]
- physiological function (the enzyme catalyzes the formation of GDP-Man, a fundamental precursor for protein glycosylation and bacterial cell wall and capsular polysaccharide biosynthesis); Thermotoga maritima [Pelissier 2010]
- physiological function (the enzyme catalyzes the formation of GDP-mannose from GTP and mannose-1-phosphate. GDP-mannose is required for O-mannosylation of proteins, including alpha-dystroglycan, and it is the substrate of cytosolic mannosyltransferases); Homo sapiens [Carss 2013a]
- physiological function (the enzyme is involved in cepacian production yield and rheological properties and in the size of biofilms formed); Burkholderia cepacia [Sousa 2007b]
- physiological function (the overexpression of VTC1-1 restores the ascorbic acid synthesis of a VTC1-1 mutant in Arabidopsis. In VTC1-1 RNAi plants, the ascorbic acid content of rice leaves decreases, and the ascorbic acid production induced by light is limited); Oryza sativa Japonica Group [Qin 2016a]
- physiological function (the overexpression of VTC1-3 restores the ascorbic acid synthesis of a VTC1-1 mutant in Arabidopsis. Isoform VTC1-3 RNAi lines alter ascorbic acid synthesis levels in rice roots, but not in the leaves or under the light/dark treatment); Oryza sativa Japonica Group [Qin 2016a]

Expression:
- down-regulated (expression is inhibited by dark); Oryza sativa Japonica Group [Qin 2016a]
- down-regulated (the expression of OsVTC1-1 is inhibited in roots in the dark); Oryza sativa Japonica Group [Qin 2016a]
- down-regulated (the expression of OsVTC1-3 is inhibited in roots in the light); Oryza sativa Japonica Group [Qin 2016a]
- down-regulated (the expression of isoform VTC1-1 is inhibited by dark); Oryza sativa Japonica Group [Qin 2016b]
- down-regulated (transcript abundance in all the organs of acerola examined, with the fruit having the highest expression. The relative transcript abundance of Malpighia glabra GDP-D-mannose pyrophosphorylase mRNA levels in the fruits changes as the ripening process progresses, with the unripe green fruits having the highest relative mRNA level, and the lowest is found in the fruits at advanced ripening stage); Malpighia glabra [Badejo 2007b]
- up-regulated (expression is induced by dark); Oryza sativa Japonica Group [Qin 2016a]
- up-regulated (expression is induced by light); Oryza sativa Japonica Group [Qin 2016a]
- up-regulated (expression is induced by the dark); Oryza sativa Japonica Group [Qin 2016a]
- up-regulated (the expression of OsVTC1-1 is induced in roots in the light); Oryza sativa Japonica Group [Qin 2016a]
- up-regulated (the expression of OsVTC1-3 is induced in roots in the dark); Oryza sativa Japonica Group [Qin 2016a]
- up-regulated (the expression of isoform VTC1-1 is induced by light); Oryza sativa Japonica Group [Qin 2016b]
- up-regulated (the expression of isoform VTC1-3 is quickly induced by dark); Oryza sativa Japonica Group [Qin 2016b]

Localisation:
- chloroplast (expression of genes OsMPG1, OsMPG2, OsMPG3 and OsMPG4); Oryza sativa [Kumar 2012]
- cytoplasm; Homo sapiens, Danio rerio [Carss 2013a, Carss 2013b]
- cytosol; Leishmania infantum, Homo sapiens, Leishmania donovani, Leishmania mexicana [Pomel 2012, Pomel 2019]
- cytosol (expression of genes OsMPG1, OsMPG2, OsMPG3 and OsMPG4); Oryza sativa [Kumar 2012]
- cytosol (in bloodstream-form); Trypanosoma brucei [Denton 2010]
- mitochondrion (expression of gene OsMPG2); Oryza sativa [Kumar 2012]
- soluble; Mycolicibacterium smegmatis, Leishmania mexicana [Ning 1999, Garami 2001]

Source tissue:
- OsVTC1-8 transcript level is low in both leaves and roots; Oryza sativa Japonica Group [Qin 2016a]
- SlGMP3 transcript levels are high in stems, flowers, and young leaves, whereas low in roots, and fruits at breaker and red ripe stages, expression patterns, overview; Solanum lycopersicum [Zhang 2013a]
- amastigote; Leishmania major, Leishmania donovani, Leishmania mexicana [Lackovic 2010, Pomel 2019]
- flower (high expression level); Solanum lycopersicum [Zhang 2013a]
- flower (high level of transcripts); Solanum tuberosum [Zhang 2013a]
- flower (high transcription rate); Solanum lycopersicum [Zhang 2013b]
- fruit; Malpighia glabra, Solanum lycopersicum [Badejo 2007a, Zhang 2013a]
- fruit (low enzyme activity levels in green and red fruits); Solanum lycopersicum [Cronje 2012]
- fruit (low level of transcripts); Solanum tuberosum [Zhang 2013a]
- fruit (low transcription rate); Solanum lycopersicum [Zhang 2013b]
- fruit (transcript abundance in all the organs of acerola examined, with the fruit having the highest expression. The relative transcript abundance of Malpighia glabra GDP-D-mannose pyrophosphorylase mRNA levels in the fruits changes as the ripening process progresses, with the unripe green fruits having the highest relative mRNA level, and the lowest is found in the fruits at advanced ripening stage); Malpighia glabra [Badejo 2007b]
- leaf; Oryza sativa, Oryza sativa Japonica Group, Solanum lycopersicum [Kumar 2012, Qin 2016a, Zhang 2013a]
- leaf (expression is high in leaf); Oryza sativa Japonica Group [Qin 2016a]
- leaf (high light-induced expression level); Oryza sativa Japonica Group [Qin 2016a]
- leaf (highest expression of isoform VTC1-1); Oryza sativa Japonica Group [Qin 2016b]
- leaf (young leaf, high level of transcripts); Solanum tuberosum [Zhang 2013a]
- leaf (young leaf, high transcription rate); Solanum lycopersicum [Zhang 2013b]
- liver; Sus scrofa [Szumilo 1993]
- root; Arabidopsis thaliana, Oryza sativa Japonica Group, Solanum lycopersicum [Siddique 2009, Kempinski 2011, Qin 2016a, Zhang 2013a]
- root (expression is high in root); Oryza sativa Japonica Group [Qin 2016a]
- root (high dark-induced expression level); Oryza sativa Japonica Group [Qin 2016a]
- root (highest expression of isoform VTC1-3); Oryza sativa Japonica Group [Qin 2016b]
- root (low level of transcripts); Solanum tuberosum [Zhang 2013a]
- root (low transcription rate); Solanum lycopersicum [Zhang 2013b]
- seedling; Arabidopsis thaliana [Siddique 2009]
- stem; Solanum lycopersicum [Zhang 2013a]
- stem (high level of transcripts); Solanum tuberosum [Zhang 2013a]
- stem (high transcription rate); Solanum lycopersicum [Zhang 2013b]
- thyroid gland; Sus scrofa [Smoot 1985]

Variants:
- OsMPG1 is localized in the cytoplasm and its overexpression confers salinity stress tolerance in transgenic tobacco; Oryza sativa [Kumar 2012]
- construction of several truncated mutants of the PH0925 protein, that show altered kinetics compared to the wild-type enzyme, overview; Pyrococcus horikoshii [Akutsu 2015]
- construction of the conditional inactivation mutant strain YJ-gmpp by replacement of the native Afsrb1 promoter with an inducible Aspergillus nidulans alcA promoter. Repression of GMPP in yeast leads to phenotypes including hyphal lysis, defective cell wall, and failure of polarized growth and branching site selection, and cell separation, inactivation phenotype, overview. The alkali-soluble alpha-glucan and alkali-insoluble beta-glucan contents remain unchanged in strain YJ-gmpp depleted of Afsrb1, while the alkali-soluble protein and alkali-insoluble chitin contents are 1.3 and 2.0fold higher, respectively, than those of the wild-type; Aspergillus fumigatus [Jiang 2008]
- generation of GMP3 overexpressing and RNAi knockdown lines; Solanum lycopersicum [Zhang 2013a]
- generation of OsVTC1-1 silenced mutant plants by RNAi method; Oryza sativa Japonica Group [Qin 2016a]
- generation of OsVTC1-3 silenced mutant plants by RNAi method; Oryza sativa Japonica Group [Qin 2016a]
- generation of OsVTC1-8 silenced mutant plants by RNAi method; Oryza sativa Japonica Group [Qin 2016a]
- D27H/V330I (mutation identified in patient with muscular dystrophy); Homo sapiens [Carss 2013a, Carss 2013b]
- K175E (approx. 9% of wild-type activity, 600fold increase in Km for mannose 1-phosphate); Pseudomonas aeruginosa [May 1994]
- K175Q (approx. 40% of wild-type activity, 3200fold increase in Km for mannose 1-phosphate); Pseudomonas aeruginosa [May 1994]
- K175R (470fold increase in mannose 1-phosphate Km value); Pseudomonas aeruginosa [May 1994]
- K20Q (enzyme is unable to support alginate synthesis although it shows no significant differences in Vmax and Km as compared to wild-type); Pseudomonas aeruginosa [May 1994]
- P22S/D334N (mutation identified in patient with muscular dystrophy); Homo sapiens [Carss 2013a, Carss 2013b]
- P32L (mutation identified in patient with muscular dystrophy); Homo sapiens [Carss 2013a]
- P32L/R287Q (mutation identified in patient with muscular dystrophy); Homo sapiens [Carss 2013b]
- R185C (mutation identified in patient with muscular dystrophy); Homo sapiens [Carss 2013a, Carss 2013b]
- R19H (approx. 50% of wild-type activity, 8fold increase in Km for mannose 1-phosphate); Pseudomonas aeruginosa [May 1994]
- R19K (approx. 50% of wild-type activity, 2 and 6fold increase in Km for mannose 1-phosphate and GTP, respectively); Pseudomonas aeruginosa [May 1994]
- R19L (approx. 50% of wild-type activity, 5fold increase in Km for mannose 1-phosphate and GTP, respectively); Pseudomonas aeruginosa [May 1994]
- R287Q (mutation identified in patient with muscular dystrophy); Homo sapiens [Carss 2013a]
- R74*/D334N (mutation identified in patient with muscular dystrophy); Homo sapiens [Carss 2013a, Carss 2013b]
- S12A (approx. 44% of wild-type activity, 2 and 3fold decrease in Km for mannose 1-phosphate and GTP, respectively); Pseudomonas aeruginosa [May 1994]

Subunits:
- 43000 Da alpha subunit or a combinantion of alpha and beta subunit constitutes the GDPglucose pyrophosphorylase activity, the 37000 Da beta subunit constituts the GDPmannose pyrophosphorylase activity; Sus scrofa [Ning 2000]
- domain organization, overview; Oryza sativa [Kumar 2012]
- sugar-1-phosphate nucleotidylyltransferase activity is located in the region from the N-terminus to the 345th residue, and the C-terminal 114 residue region inhibits the Man-1-P guanylyltransferase activity. The N-terminal region plays an important role in the solubility of the entire protein and in the acquisition of the correct structure; Pyrococcus horikoshii [Akutsu 2015]
- the enzyme has two separate domains: a N-terminal Rossman fold-like domain and a C-terminal left-handed beta-helix domain; Thermotoga maritima [Pelissier 2010]
- the enzyme's amino acid sequence contains several conserved motifs: 1. the pyrophosphorylase signature sequence 38GGXGXRLXPLX5PK54, 2. the GMP active site 210FVEKP214, 3. the zinc-binding motif 436QXH438 and the putative PMI active site 465EN(Q/E)SX (Y/F)I471; Burkholderia cenocepacia [Sousa 2008]
- x * 37000 + x * 43000 SDS-PAGE; Sus scrofa [Szumilo 1993]
- x * 39298, deduced from nucleotide sequence; [Candida] glabrata [Ohta 2000]
- x * 39565, deduced from nucleotide sequence; Saccharomyces cerevisiae [Hashimoto 1997]
- x * 39974, deduced from nucleotide sequence; Candida albicans [Ohta 2000]
- x * 42000, SDS-PAGE; Saccharolobus solfataricus [Sacchetti 2004]
- x * 45000, SDS-PAGE; Arabidopsis thaliana [Zhao 2016]
- x * 46400, deduced from nucleotide sequence; Leishmania mexicana [Garami 2001]
- x * 52900, SDS-PAGE; Pyrococcus horikoshii [Akutsu 2015]
- x * 55000, SDS-PAGE; Helicobacter pylori, Burkholderia cepacia [Wu 2002, Sousa 2007b]
- x * 55303, deduced from nucleotide sequence; Helicobacter pylori [Wu 2002]
- x * 56000, recombinant enzyme, SDS-PAGE, x * 55716, sequence caculation; Burkholderia cenocepacia [Sousa 2008]
- dimer (2 * 37000, SDS-PAGE); Mycolicibacterium smegmatis [Ning 1999]
- dimer (2 * 45000, His-tagged version, gel filtration, SDS-PAGE); Leptospira interrogans serovar Copenhageni [Asencion Diez 2010]
- dimer (2 * 54045, recombinant enzyme, deduced from nucleotide sequence); Salmonella enterica [Elling 1996]
- dimer (2 * 55000, recombinant enzyme, SDS-PAGE); Salmonella enterica [Elling 1996]
- hexamer; Trypanosoma cruzi, Homo sapiens, Leishmania donovani, Leishmania mexicana [Zmuda 2019, Pomel 2019]
- homodimer (2 * 42000, SDS-PAGE, 2 * 41769.10, ESI-MS (41769.32 theoretical mass)); Trypanosoma brucei [Denton 2010]
- monomer (1 * 56000, SDS-PAGE); Pseudomonas aeruginosa [Shinabarger 1991]

Molecular weight:
- 108000 Da (recombinant enzyme, gel filtration); Salmonella enterica [Elling 1996]
- 37000 Da (2 * 37000, SDS-PAGE); Mycolicibacterium smegmatis [Ning 1999]
- 37000 Da (x * 37000 + x * 43000 SDS-PAGE); Sus scrofa [Szumilo 1993]
- 39298 Da (x * 39298, deduced from nucleotide sequence); [Candida] glabrata [Ohta 2000]
- 39565 Da (x * 39565, deduced from nucleotide sequence); Saccharomyces cerevisiae [Hashimoto 1997]
- 39700 Da (calculated from amino acid sequence); Malpighia glabra [Badejo 2007a]
- 39700 Da (calculated from sequence); Malpighia glabra [Badejo 2007b]
- 39974 Da (x * 39974, deduced from nucleotide sequence); Candida albicans [Ohta 2000]
- 40520 Da (calculated from amino acid sequence); Saccharolobus solfataricus [Sacchetti 2004]
- 412000 Da (sucrose velocity sedimentation); Sus scrofa [Smoot 1985]
- 42000 Da (2 * 42000, SDS-PAGE, 2 * 41769.10, ESI-MS (41769.32 theoretical mass)); Trypanosoma brucei [Denton 2010]
- 42000 Da (SDS-PAGE); Saccharolobus solfataricus [Sacchetti 2004]
- 43000 Da (43000 Da alpha subunit or a combinantion of alpha and beta subunit constitutes the GDPglucose pyrophosphorylase activity, the 37000 Da beta subunit constituts the GDPmannose pyrophosphorylase activity); Sus scrofa [Ning 2000]
- 43000 Da (x * 37000 + x * 43000 SDS-PAGE); Sus scrofa [Szumilo 1993]
- 45000 Da (2 * 45000, His-tagged version, gel filtration, SDS-PAGE); Leptospira interrogans serovar Copenhageni [Asencion Diez 2010]
- 450000 Da (gel filtration); Sus scrofa [Szumilo 1993]
- 46400 Da (x * 46400, deduced from nucleotide sequence); Leishmania mexicana [Garami 2001]
- 52900 Da (x * 52900, SDS-PAGE); Pyrococcus horikoshii [Akutsu 2015]
- 53000 Da (SDS-PAGE); Pyrococcus furiosus [Mizanur 2009]
- 54000 Da (gel filtration, phosphomannose isomerase-guanosine 5'-diphospho-D-mannose pyrophosphorylase is a bifunctional enzyme catalyzing both the phosphomannose isomerase, i.e. PIM, and guanosine 5'-diphospho-D-mannose pyrophosphorylase, i.e. GMP, reaction); Pseudomonas aeruginosa [Shinabarger 1991]
- 54045 Da (2 * 54045, recombinant enzyme, deduced from nucleotide sequence); Salmonella enterica [Elling 1996]
- 55000 Da (2 * 55000, recombinant enzyme, SDS-PAGE); Salmonella enterica [Elling 1996]
- 55000 Da (SDS-PAGE); Burkholderia cepacia [Sousa 2007a, Sousa 2007b]
- 55000 Da (x * 55000, SDS-PAGE); Helicobacter pylori [Wu 2002]
- 55300 Da (calculated from sequence); Burkholderia cepacia [Sousa 2007b]
- 55303 Da (x * 55303, deduced from nucleotide sequence); Helicobacter pylori [Wu 2002]
- 55716 Da (x * 56000, recombinant enzyme, SDS-PAGE, x * 55716, sequence caculation); Burkholderia cenocepacia [Sousa 2008]
- 56000 Da (1 * 56000, SDS-PAGE); Pseudomonas aeruginosa [Shinabarger 1991]
- 56000 Da (x * 56000, recombinant enzyme, SDS-PAGE, x * 55716, sequence caculation); Burkholderia cenocepacia [Sousa 2008]
- 70000 Da (gel filtration); Mycolicibacterium smegmatis [Ning 1999]

pH optimum:
- neutral pH optimum; Trypanosoma brucei [Denton 2010]
- 5.5-7.5 (GTP synthesis); Sus scrofa [Szumilo 1993]
- 6-7.5; Sus scrofa [Smoot 1985]
- 6-8.5 (GDPmannose synthesis); Sus scrofa [Szumilo 1993]
- 7 (GDP-mannose synthesis, forward reaction is very sensitive to pH fluctuation); Helicobacter pylori [Wu 2002]
- 7-8 (recombinant protein exhibits relatively high activity around pH 6.0 and 9.5, with a maximum in the range of pH 7.0-8.0 in phosphate buffer); Pyrococcus furiosus [Mizanur 2009]
- 7-9 (GTP synthesis); Helicobacter pylori [Wu 2002]
- 7.5 (assay at); Aspergillus fumigatus, Leishmania major, Solanum lycopersicum, Saccharomyces cerevisiae, Oryza sativa Japonica Group [Jiang 2008, Lackovic 2010, Cronje 2012, Qin 2016a]
- 7.5 (reverse reaction, assay at); Saccharolobus solfataricus [Sacchetti 2004]
- 7.6 (assay at); Burkholderia cepacia, Burkholderia cenocepacia, Pyrococcus horikoshii [Sousa 2007a, Sousa 2008, Akutsu 2015, Sousa 2007b]
- 7.6 (forward reaction, assay at); Saccharolobus solfataricus [Sacchetti 2004]
- 8; Mycolicibacterium smegmatis [Ning 1999]
- 8-9; Arthrobacter sp. [Preiss 1964]
- 8.2 (assay at); Sus scrofa [Szumilo 1993]

pH range:
- 5.5-9.5; Mycolicibacterium smegmatis [Ning 1999]

Temperature optimum:
- 30 °C (assay at); Aspergillus fumigatus [Jiang 2008]
- 35 °C (forward reaction, assay at); Saccharolobus solfataricus [Sacchetti 2004]
- 37 °C (assay at); Pseudomonas aeruginosa, Arthrobacter sp., Sus scrofa, Oryza sativa Japonica Group [Shinabarger 1991, Preiss 1964, Szumilo 1993, Qin 2016a]
- 60 °C (reverse reaction, assay at); Saccharolobus solfataricus [Sacchetti 2004]
- 80 °C; Pyrococcus furiosus [Mizanur 2009]
- 95 °C; Pyrococcus horikoshii [Akutsu 2015]

Temperature range:
- 100 °C (temperature dependence of the enzymatic activity is analyzed between 0 and 100°C); Pyrococcus furiosus [Mizanur 2009]

pI:
- 6.03 (calculated from amino acid sequence); Burkholderia cepacia [Sousa 2007a]
- 6.03 (calculated from sequence); Burkholderia cepacia [Sousa 2007b]
- 6.45 (calculated from amino acid sequence); Malpighia glabra [Badejo 2007a]
- 6.45 (calculated from sequence); Malpighia glabra [Badejo 2007b]
- 9.35 (calculated); Leptospira interrogans serovar Copenhageni [Asencion Diez 2010]

pH stability:
- 6-7.7 (most stable at); Sus scrofa [Szumilo 1993]

Thermal stability:
- 48 °C (30 min, 50% loss of activity); Arthrobacter sp. [Preiss 1964]
- 80 °C (hyperthermostable, the enzyme remains stable for over 300 min without losing its activity when stored at 80°C); Pyrococcus furiosus [Mizanur 2009]

Storage:
- 0°C, 1 week, 50% loss of activity; Mycolicibacterium smegmatis [Ning 1999]
- 4°C, 25% glycerol, 47 d, 25% loss of activity; Salmonella enterica [Elling 1996]
- 4°C, 3 M ammonium sulfate, 47 d, 40% loss of activity, 122 d, 50% loss of activity; Salmonella enterica [Elling 1996]
- 4°C, ammonium sulfate suspension, several months, no loss of activity; Salmonella enterica [Fey 1998]
- 4°C, stable for a few days, purified enzyme; Sus scrofa [Smoot 1985]
- frozen, 20 mM Tris-HCl, pH 7.5, 1 mM 2-mercaptoethanol, 1 mM EDTA, several months, no loss of activity; Sus scrofa [Szumilo 1993]
- frozen, several months, little loss of activity; Mycolicibacterium smegmatis [Ning 1999]

References:
[May 1994] May, T.B.; Shinabarger, D.; Boyd, A.; Chakrabarty, A.M. Identification of amino acid residues involved in the activity of phosphomannose isomerase-guanosine 5'-diphospho-D-mannose pyrophosphorylase. A bifunctional enzyme in the alginate biosynthetic pathway of Pseudomonas aeruginosa (1994), J. Biol. Chem., 269, 4872-4877.
[Shinabarger 1991] Shinabarger, D.; Berry, A.; May, T.B.; Rothmel, R.; Fialho, A.; Chakrabarty, A.M. Purification and characterization of phosphomannose isomerase-guanosine diphospho-D-mannose pyrophosphorylase. A bifunctional enzyme in the alginate biosynthetic pathway of Pseudomonas aeruginosa (1991), J. Biol. Chem., 266, 2080-2088.
[Elling 1996] Elling, L.; Ritter, J.E.; Verseck, S. Expression, purification and characterization of recombinant phosphomannomutase and GDP-alpha-D-mannose pyrophosphorylase from Salmonella enterica, group B, for the synthesis of GDP-alpha-D-mannose from D-mannose (1996), Glycobiology, 6, 591-597.
[Preiss 1964] Preiss, J.; Wood, E. Sugar nucleotide reactions in Arthrobacter. I. Guanosine diphosphate mannose pyrophosphorylase: purification and properties (1964), J. Biol. Chem., 239, 3119-3126.
[Szumilo 1993] Szumilo, T.; Drake, R.R.; York, J.L.; Elbein, A.D. GDP-mannose pyrophosphorylase. Purification to homogeneity, properties, and utilization to prepare photoaffinity analogs (1993), J. Biol. Chem., 268, 17943-17950.
[Smoot 1985] Smoot, J.W.; Serif, G.S. Purification of GTP:alpha-D-mannose-1-phosphate guanyltransferase (1985), Eur. J. Biochem., 148, 83-87.
[Hashimoto 1997] Hashimoto, H.; Sakakibara, A.; Yamasaki, M.; Yoda, K. Saccharomyces cerevisiae VIG9 encodes GDP-mannose pyrophosphorylase, which is essential for protein glycosylation (1997), J. Biol. Chem., 272, 16308-16314.
[Fey 1998] Fey, S.; Elling, L.; Kragl, U. The cofactor Mg2+ - a key switch for effective continuous enzymic production of GDP-mannose using recombinant GDP-mannose pyrophosphorylase (1998), Carbohydr. Res., 305, 475-481.
[Ning 1999] Ning, B.; Elbein, A.D. Purification and properties of mycobacterial GDP-mannose pyrophosphorylase (1999), Arch. Biochem. Biophys., 362, 339-345.
[Ohta 2000] Ohta, A.; Chibana, H.; Arisawa, M.; Sudoh, M. The VIG9 gene products from the human pathogenic fungi Candida albicans and Candida glabrata encode GDP-mannose pyrophosphorylase (2000), Biochim. Biophys. Acta, 1475, 265-272.
[Ning 2000] Ning, B.; Elbein, A.D. Cloning, expression and characterization of the pig liver GDP-mannose pyrophosphorylase: evidence that GDP-mannose and GDP-Glc pyrophosphorylases are different proteins (2000), Eur. J. Biochem., 267, 6866-6874.
[Garami 2001] Garami, A.; Ilg, T. Disruption of mannose activation in Leishmania mexicana: GDP-mannose pyrophosphorylase is required for virulence, but not for viability (2001), EMBO J., 20, 3657-3666.
[Wu 2002] Wu, B.; Zhang, Y.; Zheng, R.; Guo, C.; Wang, P.G. Bifunctional phosphomannose isomerase/GDP-D-mannose pyrophosphorylase is the point of control for GDP-D-mannose biosynthesis in Helicobacter pylori (2002), FEBS Lett., 519, 87-92.
[Sacchetti 2004] Sacchetti, S.; Bartolucci, S.; Rossi, M.; Cannio, R. Identification of a GDP-mannose pyrophosphorylase gene from Sulfolobus solfataricus (2004), Gene, 332, 149-157.
[Sousa 2007a] Sousa, S.A.; Moreira, L.M.; Wopperer, J.; Eberl, L.; Sa-Correia, I.; Leitao, J.H. The Burkholderia cepacia bceA gene encodes a protein with phosphomannose isomerase and GDP-D-mannose pyrophosphorylase activities (2007), Biochem. Biophys. Res. Commun., 353, 200-206.
[Badejo 2007a] Badejo, A.A.; Jeong, S.T.; Goto-Yamamoto, N.; Esaka, M. Cloning and expression of GDP-d-mannose pyrophosphorylase gene and ascorbic acid content of acerola (Malpighia glabra L.) fruit at ripening stages (2007), Plant Physiol. Biochem., 45, 665-672.
[Sousa 2008] Sousa, S.A.; Moreira, L.M.; Leitao, J.H. Functional analysis of the Burkholderia cenocepacia J2315 BceAJ protein with phosphomannose isomerase and GDP-D-mannose pyrophosphorylase activities (2008), Appl. Microbiol. Biotechnol., 80, 1015-1022.
[Mizanur 2009] Mizanur, R.M.; Pohl, N.L.B. Phosphomannose isomerase/GDP-mannose pyrophosphorylase from Pyrococcus furiosus: a thermostable biocatalyst for the synthesis of guanidinediphosphate-activated and mannose-containing sugar nucleotides (2009), Org. Biomol. Chem., 7, 2135-2139.
[Jiang 2008] Jiang, H.; Ouyang, H.; Zhou, H.; Jin, C. GDP-mannose pyrophosphorylase is essential for cell wall integrity, morphogenesis and viability of Aspergillus fumigatus (2008), Microbiology, 154, 2730-2739.
[Siddique 2009] Siddique, S.; Endres, S.; Atkins, J.M.; Szakasits, D.; Wieczorek, K.; Hofmann, J.; Blaukopf, C.; Urwin, P.E.; Tenhaken, R.; Grundler, F.M.; Kreil, D.P.; Bohlmann, H. Myo-inositol oxygenase genes are involved in the development of syncytia induced by Heterodera schachtii in Arabidopsis roots (2009), New Phytol., 184, 457-472.
[Asencion Diez 2010] Asencion Diez, M.D.; Demonte, A.; Giacomelli, J.; Garay, S.; Rodrigues, D.; Hofmann, B.; Hecht, H.J.; Guerrero, S.A.; Iglesias, A.A. Functional characterization of GDP-mannose pyrophosphorylase from Leptospira interrogans serovar Copenhageni (2010), Arch. Microbiol., 192, 103-114.
[Denton 2010] Denton, H.; Fyffe, S.; Smith, T.K. GDP-Mannose pyrophosphorylase is essential in the bloodstream form of Trypanosoma brucei (2010), Biochem. J., 425, 603-614.
[Lackovic 2010] Lackovic, K.; Parisot, J.P.; Sleebs, N.; Baell, J.B.; Debien, L.; Watson, K.G.; Curtis, J.M.; Handman, E.; Street, I.P.; Kedzierski, L. Inhibitors of Leishmania GDP-mannose pyrophosphorylase identified by high-throughput screening of small-molecule chemical library (2010), Antimicrob. Agents Chemother., 54, 1712-1719.
[Pelissier 2010] Pelissier, M.C.; Lesley, S.A.; Kuhn, P.; Bourne, Y. Structural insights into the catalytic mechanism of bacterial guanosine-diphospho-D-mannose pyrophosphorylase and its regulation by divalent ions (2010), J. Biol. Chem., 285, 27468-27476.
[Pomel 2012] Pomel, S.; Rodrigo, J.; Hendra, F.; Cave, C.; Loiseau, P.M. In silico analysis of a therapeutic target in Leishmania infantum: the guanosine-diphospho-D-mannose pyrophosphorylase (2012), Parasite, 19, 63-70.
[Kempinski 2011] Kempinski, C.F.; Haffar, R.; Barth, C. Toward the mechanism of NH4+ sensitivity mediated by Arabidopsis GDP-mannose pyrophosphorylase (2011), Plant Cell Environ., 34, 847-858.
[Kumar 2012] Kumar, R.; Mustafiz, A.; Sahoo, K.K.; Sharma, V.; Samanta, S.; Sopory, S.K.; Pareek, A.; Singla-Pareek, S.L. Functional screening of cDNA library from a salt tolerant rice genotype Pokkali identifies mannose-1-phosphate guanyl transferase gene (OsMPG1) as a key member of salinity stress response (2012), Plant Mol. Biol., 79, 555-568.
[Cronje 2012] Cronje, C.; George, G.M.; Fernie, A.R.; Bekker, J.; Kossmann, J.; Bauer, R. Manipulation of L-ascorbic acid biosynthesis pathways in Solanum lycopersicum: elevated GDP-mannose pyrophosphorylase activity enhances L-ascorbate levels in red fruit (2012), Planta, 235, 553-564.
[Akutsu 2015] Akutsu, J.; Zhang, Z.; Morita, R.; Kawarabayasi, Y. Identification and characterization of a thermostable bifunctional enzyme with phosphomannose isomerase and sugar-1-phosphate nucleotidylyltransferase activities from a hyperthermophilic archaeon, Pyrococcus horikoshii OT3 (2015), Extremophiles, 19, 1077-1085.
[Carss 2013a] Carss, K.J.; Stevens, E.; Foley, A.R.; Cirak, S.; Riemersma, M.; Torelli, S.; Hoischen, A.; Willer, T.; van Scherpenzeel, M.; Moore, S.A.; Messina, S.; Bertini, E.; Boennemann, C.G.; Abdenur, J.E.; Grosmann, C.M.; Kesari, A.; Punetha, J.; Quinlivan, R.; Waddell, L.B.; Young, H.K.; Wraige, E.; Yau, S.; Bro, L. et al. Mutations in GDP-mannose pyrophosphorylase B cause congenital and limb-girdle muscular dystrophies associated with hypoglycosylation of alpha-dystroglycan (2013), Am. J. Hum. Genet., 93, 29-41.
[Qin 2016a] Qin, H.; Deng, Z.; Zhang, C.; Wang, Y.; Wang, J.; Liu, H.; Zhang, Z.; Huang, R.; Zhang, Z. Rice GDP-mannose pyrophosphorylase OsVTC1-1 and OsVTC1-3 play different roles in ascorbic acid synthesis (2016), Plant Mol. Biol., 90, 317-327.
[Zhang 2013a] Zhang, C.; Ouyang, B.; Yang, C.; Zhang, X.; Liu, H.; Zhang, Y.; Zhang, J.; Li, H.; Ye, Z. Reducing AsA leads to leaf lesion and defence response in knock-down of the AsA biosynthetic enzyme GDP-D-mannose pyrophosphorylase gene in tomato plant (2013), PLoS ONE, 8, e61987.
[Carss 2013b] Carss, K.J.; Stevens, E.; Foley, A.R.; Cirak, S.; Riemersma, M.; Torelli, S.; Hoischen, A.; Willer, T.; van Scherpenzeel, M.; Moore, S.A.; Messina, S.; Bertini, E.; Boennemann, C.G.; Abdenur, J.E.; Grosmann, C.M.; Kesari, A.; Punetha, J.; Quinlivan, R.; Waddell, L.B.; Young, H.K.; Wraige, E.; Yau, S.; et, al. Mutations in GDP-mannose pyrophosphorylase B cause congenital and limb-girdle muscular dystrophies associated with hypoglycosylation of alpha-dystroglycan (2013), Am. J. Hum. Genet., 93, 29-41 .
[Qin 2016b] Qin, H.; Deng, Z.; Zhang, C.; Wang, Y.; Wang, J.; Liu, H.; Zhang, Z.; Huang, R.; Zhang, Z. Rice GDP-mannose pyrophosphorylase OsVTC1-1 and OsVTC1-3 play different roles in ascorbic acid synthesis (2016), Plant Mol. Biol., 90, 317-327 .
[Zhang 2013b] Zhang, C.; Ouyang, B.; Yang, C.; Zhang, X.; Liu, H.; Zhang, Y.; Zhang, J.; Li, H.; Ye, Z. Reducing AsA leads to leaf lesion and defence response in knock-down of the AsA biosynthetic enzyme GDP-D-mannose pyrophosphorylase gene in tomato plant (2013), PLoS ONE, 8, e61987 .
[Sousa 2007b] Sousa, S.A.; Moreira, L.M.; Wopperer, J.; Eberl, L.; Sa-Correira, I.; Leitao, J.H. The Burkholderia cepacia bceA gene encodes a protein with phosphomannose isomerase and GDP-D-mannose pyrophosphorylase activities (2007), Biochem. Biophys. Res. Commun., 353, 200-206 .
[Badejo 2007b] Badejo, A.A.; Jeong, S.T.; Goto-Yamamoto, N.; Esaka, M. Cloning and expression of GDP-D-mannose pyrophosphorylase gene and ascorbic acid content of acerola (Malpighia glabra L.) fruit at ripening stages (2007), Plant Physiol. Biochem., 45, 665-672 .
[Zhao 2016] Zhao, S.; Liu, L. Expression and crystallographic studies of the Arabidopsis thaliana GDP-D-mannose pyrophosphorylase VTC1 (2016), Acta Crystallogr. Sect. F, 72, 795-798 .
[Zmuda 2019] Zmuda, F.; Shepherd, S.; Ferguson, M.; Gray, D.; Torrie, L.; De Rycker, M. Trypanosoma cruzi phosphomannomutase and guanosine diphosphate-mannose pyrophosphorylase ligandability assessment (2019), Antimicrob. Agents Chemother., 63, e01082-19 .
[Pomel 2019] Pomel, S.; Mao, W.; Ha-Duong, T.; Cave, C.; Loiseau, P. GDP-mannose pyrophosphorylase A biologically validated target for drug development against leishmaniasis (2019), Front. Cell. Infect. Microbiol., 9, 186 .